Pathway: molybdopterin biosynthesis
Organism: Caulobacter vibrioides (strain ATCC 19089 / CIP 103742 / CB 15) (Caulobacter crescentus)

Class: Cofactor biosynthesis

Member: GTP 3',8-cyclase, gene moaA (CC_0018), UniProt Q9AC48, EC 4.1.99.22
  GTP + AH2 + S-adenosyl-L-methionine = (8S)-3',8-cyclo-7,8-dihydroguanosine 5'-triphosphate + 5'-deoxyadenosine + L-methionine + A + H(+) [RHEA:49576]
  Cofactors: [4Fe-4S] cluster
  Function: Catalyzes the cyclization of GTP to (8S)-3',8-cyclo-7,8-dihydroguanosine 5'-triphosphate.
  Evidence for the pathway: by sequence model
Member: Cyclic pyranopterin monophosphate synthase, gene moaC (CC_0014), UniProt Q9AC52, EC 4.6.1.17
  (8S)-3',8-cyclo-7,8-dihydroguanosine 5'-triphosphate = cyclic pyranopterin phosphate + diphosphate [RHEA:49580]
  Evidence for the pathway: by sequence model
Member: Molybdopterin synthase catalytic subunit, gene moaE (CC_0016), UniProt Q9AC50, EC 2.8.1.12
  2 [molybdopterin-synthase sulfur-carrier protein]-C-terminal-Gly-aminoethanethioate + cyclic pyranopterin phosphate + H2O = molybdopterin + 2 [molybdopterin-synthase sulfur-carrier protein]-C-terminal Gly-Gly + 2 H(+) [RHEA:26333]
  Function: Converts molybdopterin precursor Z into molybdopterin. This requires the incorporation of two sulfur atoms into precursor Z to generate a dithiolene group. The sulfur is provided by MoaD (By similarity).
